CADM1: pathway-derived functional interactions
Reactome functional interaction network. Organism: Homo sapiens.

CADM1 is functionally linked, without direction, to [same complex, shared input] CADM3, NECTIN3.